enabled by glrx2 Drer
Organism: Danio rerio
Type: Gene Ontology causal activity model

Activities:
1. 2 iron, 2 sulfur cluster binding, enabled by glrx2 [direct assay: PMID 23756812]

2. glutathione disulfide oxidoreductase activity, enabled by glrx2 [direct assay: PMID 23756812]

Gene products: glrx2